Organism: Homo sapiens
Source: HGNC, mainclass

Members (8):
- FAM83A, FAM83B, FAM83C, FAM83D, FAM83E, FAM83F, FAM83G, FAM83H

Category: Family with sequence similarity 83